# SIGLEC14
Organism: Homo sapiens
Protein name: Sialic acid-binding Ig-like lectin 14

Ligands in cell-cell communication lists:
1. FCAR (Immunoglobulin alpha Fc receptor): listed by Cellinker (via LIANA), NicheNet v2
2. LILRB2 (Leukocyte immunoglobulin-like receptor subfamily B member 2): listed by Cellinker (via LIANA), NicheNet v2
3. SIGLEC15 (Sialic acid-binding Ig-like lectin 15): listed by Cellinker (via LIANA), NicheNet v2
4. SIGLEC5 (Sialic acid-binding Ig-like lectin 5): listed by Cellinker (via LIANA), NicheNet v2
5. SIGLEC8 (Sialic acid-binding Ig-like lectin 8): listed by Cellinker (via LIANA), NicheNet v2
6. CD300LB (CMRF35-like molecule 7): listed by Cellinker (via LIANA)